Reaction: NADH + (5Z,8Z,11Z,14Z)-eicosatetraenoate = levopimaradienal + NAD(+) + H2O
Not balanced or not checked.

The same reaction in each source database:
- ModelSEED: H2O + NAD + levopimaradienal = NADH + Arachidonate

Names: aldehyde dehydrogenase [NAD(P)+]; ALDEHYDE-DEHYDROGENASE-NADORNOP+-RXN.c.metaexp.ARACHIDONIC_ACID_CPD-8707_NAD_NADH; ALDH; aldehyde:NAD(P)+ oxidoreductase; aldehyde dehydrogenase [NAD(P)(+)]
EC numbers: 1.2.1.5 (aldehyde dehydrogenase [NAD(P)(+)])
Source identifiers: ModelSEED rxn36380
MetaNetX MNXR181698
